Causal activity model. Organism: Mus musculus.

1. activity of Nfix [PMID 23042739]
   part of: neurogenesis [PMID 23042739]
2. activity of Nfix [PMID 23042739]
   part of: hippocampus development [PMID 23042739]
3. activity of Nfix [PMID 23042739]
   part of: gene expression [PMID 23042739]
4. activity of Nfix [PMID 23042739]
   part of: transcription by RNA polymerase II [PMID 23042739]
5. activity of Nfix [PMID 23042739]
   part of: glial cell development [PMID 23042739]
6. activity of Nfix [PMID 23042739]
   part of: cerebellar granule cell differentiation [PMID 23042739]
7. activity of Nfix [PMID 23042739]
   part of: gliogenesis [PMID 23042739]
Other statements:
- Nfix
- gliogenesis
- molecular_function

Gene products: Nfix

Model: Nfix mouse PMID:23042739